Organism: Yersinia pestis bv. Antiqua (strain Antiqua)

Sub-pathway: CTP from cytidine
Step 1 of 3: Uridine kinase, gene udk (YPA_0818), UniProt Q1C9T6, EC 2.7.1.48
  uridine + ATP = UMP + ADP + H(+) [RHEA:16825]
  cytidine + ATP = CMP + ADP + H(+) [RHEA:24674]
  Location: Cytoplasm
  Evidence for the pathway: by sequence model

Pathway: CTP biosynthesis via salvage pathway (pyrimidine metabolism) in Yersinia pestis bv. Antiqua (strain Antiqua).
